RHEA:56240: 1,2-dioctanoyl-sn-glycero-3-phosphocholine + all-trans-retinol--[retinol-binding protein] = 2-octanoyl-sn-glycero-3-phosphocholine + all-trans-retinyl octanoate + apo--[retinol-binding protein]

Left side:
- 1,2-dioctanoyl-sn-glycero-3-phosphocholine: CHEBI:78228; formula C24H48NO8P, charge 0; SMILES CCCCCCCC(=O)OC[C@H](COP(=O)([O-])OCC[N+](C)(C)C)OC(=O)CCCCCCC
- all-trans-retinol--[retinol-binding protein]: GENERIC:14428; reactive part all-trans-retinol (CHEBI:17336); reactive part an L-alpha amino acid residue (CHEBI:83228)
Right side:
- 2-octanoyl-sn-glycero-3-phosphocholine: CHEBI:140082; formula C16H34NO7P, charge 0; SMILES CCCCCCCC(=O)O[C@H](CO)COP(=O)([O-])OCC[N+](C)(C)C
- all-trans-retinyl octanoate: CHEBI:140084; formula C28H44O2, charge 0; SMILES CCCCCCCC(=O)OC/C=C(C)/C=C/C=C(C)/C=C/C1=C(C)CCCC1(C)C
- apo--[retinol-binding protein]: GENERIC:14426; reactive part an L-alpha amino acid residue (CHEBI:83228)
Reaction SMILES (left to right): CCCCCCCC(=O)OC[C@H](COP(=O)([O-])OCC[N+](C)(C)C)OC(=O)CCCCCCC.CC1=C(/C=C/C(C)=C/C=C/C(C)=C/CO)C(C)(C)CCC1.*N[C@@H](*)C(*)=O>>CCCCCCCC(=O)O[C@H](CO)COP(=O)([O-])OCC[N+](C)(C)C.CCCCCCCC(=O)OC/C=C(C)/C=C/C=C(C)/C=C/C1=C(C)CCCC1(C)C.*N[C@@H](*)C(*)=O
Status: approved, chemically balanced.

Enzymes curated in Swiss-Prot (4 proteins, 4 organisms):
- Mus musculus (Mouse): Lrat, Lecithin retinol acyltransferase (Q9JI60; physiological direction left-to-right; experimental; PMID:20628054)
- Bos taurus (Bovine): LRAT, Lecithin retinol acyltransferase (Q9BGL2; physiological direction left-to-right; by similarity)
- Homo sapiens (Human): LRAT, Lecithin retinol acyltransferase (O95237; physiological direction left-to-right; by similarity)
- Rattus norvegicus (Rat): Lrat, Lecithin retinol acyltransferase (Q9JI61; physiological direction left-to-right; by similarity)

Literature: PMID:20628054
